EC 3.1.1.B12: zearalenone hydrolase (BRENDA)

Protein in Trichoderma aggressivum: zhd (W0M1M6) [Chen 2021]
Natural substrates and products in Trichoderma aggressivum: zearalenone + H2O -> 2,4-dihydroxy-6-[(1E,10S)-10-hydroxy-6-oxoundec-1-en-1-yl]-benzoic acid [Chen 2021]
Metals and ions in Trichoderma aggressivum: Ca2+ (slight activation of extracellular enzyme at 5 mM) [Chen 2021]; K+ (slight activation of extracellular enzyme at 5 mM) [Chen 2021]; Mg2+ (slight activation of extracellular enzyme at 5 mM) [Chen 2021]; Mn2+ (slight activation of extracellular enzyme at 5 mM) [Chen 2021]; the metal ions tolerance of the surface-displayed ZHD-P is better compared to the intracellular form [Chen 2021]; Na+ (slight activation of extracellular enzyme at 5 mM) [Chen 2021]
Inhibitors (-) in Trichoderma aggressivum: Ba2+ (slight inhibition of intracellular and extracellular enzymes at 5 mM) [Chen 2021]; Ca2+ (significant inhibition at 5 mM of intracellular enzyme) [Chen 2021]; Co2+ (significant inhibition of the intracellular enzyme, and slight inhibition of extracellular enzyme at 5 mM) [Chen 2021]; Cu2+ (significant inhibition of intracellular and extracellular enzymes at 5 mM) [Chen 2021]; K+ (slight inhibition at 5 mM of intracellular enzyme) [Chen 2021]; Mg2+ (slight inhibition at 5 mM of intracellular enzyme) [Chen 2021]; Mn2+ (significant inhibition at 5 mM of intracellular enzyme) [Chen 2021]; Na+ (slight inhibition at 5 mM of intracellular enzyme) [Chen 2021]; Ni2+ (significant inhibition of intracellular and extracellular enzymes at 5 mM) [Chen 2021]; Zn2+ (significant inhibition of intracellular and extracellular enzymes at 5 mM) [Chen 2021]
Specific activity in Trichoderma aggressivum: 124.19 µmol/min/mg (crude recombinant, intracellular enzyme, pH 9.0, 45°C, substrate ZEN) [Chen 2021]; 191.94 µmol/min/mg (purified recombinant, intracellular enzyme, pH 9.0, 45°C, substrate ZEN) [Chen 2021]
Variants in Trichoderma aggressivum: the metal ions tolerance of the surface-displayed ZHD-P is better compared to the intracellular form. The surface-displayed recombinant ZHD-P can be reused four times with the residual enzyme activity of more than 50%. The biotoxicity assessment using Photobacterium phosphoreum T3 indicates that ZEN can be degraded into hypotoxic products by the intracellular or surface-displayed recombinant ZHD-P. ZHD-P can be feasible for ZEN detoxification [Chen 2021]
pH optimum in Trichoderma aggressivum: 7.5-9 (recombinant intracellular enzyme) [Chen 2021]; 9 (recombinant extracellular enzyme, displays maximal activity at pH 9.0, but the activity decreases sharply when pH is higher than 9.0) [Chen 2021]
pH range in Trichoderma aggressivum: 6-10 (intracellular ZHD-P retains 60% of the maximum enzyme activity within this range. ZHD-P is a neutral ZEN-degrading enzyme) [Chen 2021]
Temperature optimum in Trichoderma aggressivum: 40 °C (recombinant extracellular enzyme) [Chen 2021]; 45 °C (recombinant intracellular enzyme) [Chen 2021]
pH stability in Trichoderma aggressivum: 5-11 (the surface-displayed recombinant ZHD-P retains 80% activity when it is incubated at pH 5.0-11.0 for 12 h. 80% of the intracellular enzyme activity is retained after incubating for 12 h at pH 7.0-9.0) [Chen 2021]
Thermal stability in Trichoderma aggressivum: 25-40 °C (the recombinant intracellular ZHD-P retains 100% activity when it is incubated at 25-40°C for 1 h) [Chen 2021]
Cloning in Trichoderma aggressivum: gene zhd-p, construction of a cell surface display system for ZHD-P in Escherichia coli using pgsA as the anchoring protein gene, recombinant overexpression of the His-tagged intracellular and extracellular enzyme by Escherichia coli strain BL21(DE3) [Chen 2021]
Purification in Trichoderma aggressivum: recombinant His-tagged intracellular (1.55fold) and extracellular enzymes from Escherichia coli strain BL21(DE3) by nickel affinity chromatography [Chen 2021]
Application in Trichoderma aggressivum: degradation (recombinant ZHD-P can be feasible for ZEN detoxification. The recombinant Escherichia coli cells expressing ZHD-P can be applied as a whole-cell biocatalyst for ZEN detoxification) [Chen 2021]
Names used in Trichoderma aggressivum: ZHD [Chen 2021]; ZHD-P [Chen 2021]

References:
[Chen 2021] Chen, S.; Pan, L.; Liu, S.; Pan, L.; Li, X.; Wang, B. Recombinant expression and surface display of a zearalenone lactonohydrolase from Trichoderma aggressivum in Escherichia coli (2021), Protein Expr. Purif., 187, 105933 .